RPS6KC1 (ribosomal protein S6 kinase, 52kDa, polypeptide 1)
Signalling relations curated in SPIKE. Organism: Homo sapiens.

- Interacts with: PBX2 (Y2H) [PMID 14667819]; SLC38A3 (Y2H) [PMID 14667819]